# Distigmine
KEGG drug group DG00989

Class
- Neuropsychiatric agent
- DG01595  Cholinesterase inhibitor
- DG01593  Acetylcholinesterase inhibitor
- DG01719  Parasympathomimetic agent

Members
- C16823  Distigmine
- D01228  Distigmine bromide (JP19/INN)  <JP>

Comment
- ATC code: N07AA03
